Organism: Homo sapiens
Location: Secreted
General function: Involved in binding
Specific function: Calcium-dependent lectin involved in innate immune defense. Binds mannose, fucose and N-acetylglucosamine on different microorganisms and activates the lectin complement pathway. Binds to late apoptotic cells, as well as to apoptotic blebs and to necrotic cells, but not to early apoptotic cells, facilitating their uptake by macrophages. May bind DNA
Domains: Lectin_C (PF00059), Collagen; (PF01391)

Associated metabolites
Calcium; Methyl beta-D-glucopyranoside (PMID 17139284, 17016423, 10592235); D-Mannose (PMID 17139284, 17016423, 10592235)

Gene Ontology
Function: binding

References
PMID 15489334, PMID 2450948, PMID 2477486, PMID 2590164, PMID 9743385, PMID 12175909, PMID 7982896, PMID 9087411, PMID 14515269, PMID 15145932, PMID 16116208, PMID 18006063, PMID 7634089, PMID 1675710, PMID 1304173, PMID 1303250, PMID 10447262, PMID 15994813

Protein: Mannose-binding protein C (gene MBL2, UniProt P11226, HMDBP02647, locus 10q11.2); also called Collectin-1, MBP-C, MBP1, Mannan-binding protein, Mannose-binding lectin